Thermodynamics of the reactions of carnitine dehydrogenase (EC 1.1.1.108), NIST TECRDB

D-carnitine(aq) + NAD(aq) = 3-dehydrocarnitine(aq) + NADH(aq)
  Hanschmann H.; Kleber H.-P.; Biochim. Biophys. Acta; 1337 133 (1997). Method: spectrophotometry and HPLC. Buffer: Tris (0.05 mol dm-3) + HCl.
  - K' 0.0022, T 295.15 K, pH 9, rating B
  - K' 0.00022, T 295.15 K, pH 8, rating B
L-carnitine(aq) + NAD(aq) = 3-dehydrocarnitine(aq) + NADH(aq)
  Aurich H.; Kleber H.-P.; Sorger H.; Tauchert H.; Eur. J. Biochem.; 6 196 (1968). Method: spectrophotometry. Buffer: Tris (0.05 mol dm-3) + HCl.
  - K' 0.00013, T 303.15 K, pH 7, rating B
  - K' 0.0013, T 303.15 K, pH 8, rating B
  - K' 0.013, T 303.15 K, pH 9, rating B